Ortholog: integration host factor subunit beta
KEGG ortholog K05788
Symbol: ihfB, himD

Functional classification:
  KEGG Orthology (KO) > Brite Hierarchies > Protein families: genetic information processing > DNA replication proteins
  KEGG Orthology (KO) > Brite Hierarchies > Protein families: genetic information processing > Chromosome and associated proteins
  KEGG Orthology (KO) > Brite Hierarchies > Protein families: genetic information processing > DNA repair and recombination proteins
  DNA replication proteins > Prokaryotic type > DNA Replication Initiation Factors > Initiation factors (bacterial)
  Chromosome and associated proteins > Prokaryotic type > Nucleoid associated proteins > IHF (integration host factor)
  DNA repair and recombination proteins > Prokaryotic type > DSBR (double strand breaks repair) > NHEJ (non-homologous end-joining) > SHDIR (short-homology-dependent illegitimate recombination) > Facilitator

Genes in model organisms:
  Escherichia coli K-12 MG1655: ihfB
  Pseudomonas aeruginosa PAO1: himD

Cross-references:
  COG: COG0776

References:
  Ragonese H et al. The F plasmid-encoded TraM protein stimulates relaxosome-mediated cleavage at oriT through an interaction with TraI. Mol Microbiol 63:1173-84 (2007) doi:10.1111/j.1365-2958.2006.05576.x
  Dame RT. The role of nucleoid-associated proteins in the organization and compaction of bacterial chromatin. Mol Microbiol 56:858-70 (2005) doi:10.1111/j.1365-2958.2005.04598.x
